Pathway: dimethylallyl diphosphate biosynthesis
Organism: Ectopseudomonas mendocina (strain ymp) (Pseudomonas mendocina)

Class: Isoprenoid biosynthesis

Sub-pathway: dimethylallyl diphosphate from (2E)-4-hydroxy-3-methylbutenyl diphosphate
Step 1 of 1: 4-hydroxy-3-methylbut-2-enyl diphosphate reductase, gene ispH (Pmen_0956), UniProt A4XQV8, EC 1.17.7.4
  isopentenyl diphosphate + 2 oxidized [2Fe-2S]-[ferredoxin] + H2O = (2E)-4-hydroxy-3-methylbut-2-enyl diphosphate + 2 reduced [2Fe-2S]-[ferredoxin] + 2 H(+) [RHEA:24488]
  dimethylallyl diphosphate + 2 oxidized [2Fe-2S]-[ferredoxin] + H2O = (2E)-4-hydroxy-3-methylbut-2-enyl diphosphate + 2 reduced [2Fe-2S]-[ferredoxin] + 2 H(+) [RHEA:24825]
  Cofactors: [4Fe-4S] cluster
  Evidence for the pathway: by sequence model
